MIBiG BGC0001906: 2-acetyl-1,3,6,8-tetrahydroxynaphthalene, 1,3,6,8-tetrahydroxynaphthalene

Organism: Daldinia eschscholzii IFB-TL01 (NCBI taxon 1169046)
Biosynthetic class: PKS
Locus: KV884627.1, positions 443950-508400
Annotation: completeness unknown, quality questionable.

Compounds
- 2-acetyl-1,3,6,8-tetrahydroxynaphthalene: C12H10O5, 234.0500 Da; SMILES OC1=CC(O)=C2C(C=C(O)C(C(C)=O)=C2O)=C1; structure evidence: Mass spectrometry [doi:10.1039/c8sc03697g]; database ids chemspider:24775650
- 1,3,6,8-tetrahydroxynaphthalene: C10H8O4, 192.0400 Da; SMILES C1=C2C=C(C=C(C2=C(C=C1O)O)O)O; structure evidence: Mass spectrometry [doi:10.1039/c8sc03697g]; database ids pubchem:440202

Genes, in cluster order
- gene1
- gene2
- gene3
- gene4. predicted role: biosynthetic, additional
- gene5
- gene6. predicted role: biosynthetic; domain order SAT - PKS_KS(Iterative-KS) - PKS_AT - PT - ACP - PP-binding - Thioesterase
- gene7
- gene8
- gene9

References: PMID 30746075, doi:10.1039/c8sc03697g